# Feprazone (JAN/INN)
KEGG drug D01305

[Properties]
- Formula: C20H20N2O2
- Exact mass: 320.1525
- Mol weight: 320.38

[Efficacy]
- Analgesic, Anti-inflammatory

[Class]
- Anti-inflammatory
- DG01504  Nonsteroidal anti-inflammatory drug (NSAID)
- DG01947  Anti-inflammatory drug, pyrazolone
- DG01949  Anti-inflammatory drug, phenylbutazone

[Classification]
- Anatomical Therapeutic Chemical (ATC) classification > M MUSCULO-SKELETAL SYSTEM > M01 ANTIINFLAMMATORY AND ANTIRHEUMATIC PRODUCTS > M01A ANTIINFLAMMATORY AND ANTIRHEUMATIC PRODUCTS, NON-STEROIDS > M01AX Other antiinflammatory and antirheumatic agents, non-steroids > M01AX18 Feprazone
- Anatomical Therapeutic Chemical (ATC) classification > M MUSCULO-SKELETAL SYSTEM > M02 TOPICAL PRODUCTS FOR JOINT AND MUSCULAR PAIN > M02A TOPICAL PRODUCTS FOR JOINT AND MUSCULAR PAIN > M02AA Antiinflammatory preparations, non-steroids for topical use > M02AA16 Feprazone
- Drug groups > Anti-inflammatory > DG01504  Nonsteroidal anti-inflammatory drug (NSAID) > DG01947  Anti-inflammatory drug, pyrazolone > DG01949  Anti-inflammatory drug, phenylbutazone

[Comment]
- Pyrazolone derivative
- ATC code: M01AX18 M02AA16

[Cross-references]
- CAS: 30748-29-9
- PubChem: 7848368
- LigandBox: D01305
- NIKKAJI: J3.175E
